Organism: Escherichia coli K-12 MG1655
EC: 7.1.1.7
General function: oxidative phosphorylation
Specific function: Required for correct functioning of cytochrome bd-I oxidase. This protein and AppX may have some functional overlap.

Reactions
Oxygen + 4 Hydrogen ion + Electron => 2 Water

Pathways
Oxidative phosphorylation (PW000919); pyruvate to cytochrome bd terminal oxidase electron transfer (PW002087)

Metabolites
Hydrogen ion; Oxygen; Ubiquinol-1; Ubiquinone-1; Water

Gene Ontology
Function: integral component of plasma membrane; membrane; outer membrane; oxidative phosphorylation; oxidoreductase activity, acting on diphenols and related substances as donors; plasma membrane

Protein: Cytochrome bd-I ubiquinol oxidase subunit X (cydX, b4515, UniProt P56100)